SBML model, repository nick0413/Sociofisica: Complement cascade (part 5 of 6)

Publication: PMID 11213801, PMID 15476920, PMID 14698228, PMID 11044372, PMID 3052276
Annotated as: Reactome R-HSA-166658, GO:0006956

In the complement cascade, a panel of soluble molecules rapidly and effectively senses a danger or damage and triggers reactions to provide a response that discriminates among foreign intruders, cellular debris, healthy and altered host cells (Ricklin D et al. 2010). Complement proteins circulate in the blood stream in functionally inactive states. When triggered the complement cascade generates enzymatically active molecules (such as C3/C5 convertases) and biological effectors: opsonins (C3b, C3d and C4b), anaphylatoxins (C3a and C5a), and C5b, which initiates assembly of the lytic membrane attack complex (MAC). Three branches lead to complement activation: the classical, lectin and alternative pathways (Kang YH et al. 2009; Ricklin D et al. 2010). The classical pathway is initiated by C1 complex binding to immune complexes, pentraxins or other targets such as apoptotic cells leading to cleavage of C4 and C2 components and formation of the classical C3 convertase, C4bC2a. The lectin pathway is activated by binding of mannan-binding lectin (MBL) to repetitive carbohydrate residues, or by binding of ficolins to carbohydrate or acetylated groups on target surfaces. MBL and ficolins interact with MBL-associated serine proteases (MASP) leading to cleavage of C4 and C2 and formation of the classical C3 convertase, C4bC2a. The alternative pathway is spontaneously activated by the hydrolysis of the internal thioester group of C3 to give C3(H2O). Alternative pathway activation involves interaction of C3(H2O) and/or previously generated C3b with factor B, which is cleaved by factor D to generate the alternative C3 convertases C3(H2O)Bb and/or C3bBb. All three pathways merge at the proteolytic cleavage of component C3 by C3 convertases to form opsonin C3b and anaphylatoxin C3a. C3b covalently binds to glycoproteins scattered across the target cell surface. This is followed by an amplification reaction that generates additional C3 convertases and deposits more C3b at the local site. C3b can also bind to C3 convertases switching them to C5 convertases, which mediate C5 cleavage leading to MAC formation. Thus, the activation of the complement system leads to several important outcomes: opsonization of target cells to enhance phagocytosis, lysis of target cells via membrane attack complex (MAC) assembly on the cell surface, production of anaphylatoxins C3a/C5a involved in the host inflammatory response, C5a-mediated leukocyte chemotaxis, and clearance of antibody-antigen complexes. The complement system is able to distinguish between pathological and physiological challenges, i.e. the outcomes of complement activation are predetermined by the trigger and are tightly tuned by a combination of initiation events with several regulatory mechanisms. These regulatory mechanisms use soluble (e.g., C4BP, CFI and CFH) and membrane-bound regulators (e.g., CR1, CD46(MCP), CD55(DAF) and CD59) and are coordinated by complement receptors such as CR1, CR2, etc. In response to microbial infection complement activation results in flagging microorganisms with opsonins for facilitated phagocytosis, formation of MAC on cells such as Gram-negative bacteria leading to cell lysis, and release of C3a and C5a to stimulate downstream immune responses and to attract leukocytes. Most pathogens can be eliminated by these complement-mediated host responses, though some pathogenic microorganisms have developed ways of avoiding complement recognition or blocking host complement attack resulting in greater virulence (Lambris JD et al. 2008; Serruto D et al. 2010). All three complement pathways (classical, lectin and alternative) have been implicated in clearance of dying cells (Mevorach D et al. 1998; Ogden CA et al. 2001; Gullstrand B et al.2009; Kemper C et al. 2008). Altered surfaces of apoptotic cells are recognized by complement proteins leading to opsonization and subsequent phagocytosis. In contrast to pathogens, apoptotic cells are believed to induce only a limited complement activation by allowing opsonization of altered surfaces but restricting the terminal pathway of MAC formation (Gershov D et al. 2000; Braunschweig A and Jozsi M 2011). Thus, opsonization facilitates clearance of dying cells and cell debris without triggering danger signals and further inflammatory responses (Fraser DA et al. 2007, 2009; Benoit ME et al. 2012). C1q-mediated complement activation by apoptotic cells has been shown in a variety of human cells: keratinocytes, human umbilical vein endothelial cells (HUVEC), Jurkat T lymphoblastoid cells, lung adenocarcinoma cells (Korb LC and Ahearn JM 1997; Mold C and Morris CA 2001; Navratil JS et al. 2001; Nauta AJ et al. 2004). In addition to C1q the opsonization of apoptotic Jurkat T cells with MBL also facilitated clearance of these cells by both dendritic cells (DC) and macrophages (Nauta AJ et al. 2004). Also C3b, iC3b and C4b deposition on apoptotic cells as a consequence of activation of the complement cascade may promote complement-mediated phagocytosis. C1q, MBL and cleavage fragments of C3/C4 can bind to several receptors expressed on macrophages (e.g. cC1qR (calreticulin), CR1, CR3, CR4) suggesting a potential clearance mechanism through this interaction (Mevorach D et al. 1998; Ogden CA et al. 2001). Apoptosis is also associated with an altered expression of complement regulators on the surface of apoptotic cells. CD46 (MCP) bound to the plasma membrane of a healthy cell protects it from complement-mediated attack by preventing deposition of C3b and C4b, and reduced expression of CD46 on dying cells may lead to enhanced opsonization (Elward K et al. 2005). Upregulation of CD55 (DAF) and CD59 on apoptotic cell surfaces may protect damaged cells against complement mediated lysis (Pedersen ED et al. 2007; Iborra A et al. 2003; Hensel F et al. 2001). In addition, fluid-phase complement regulators such as C4BP, CFH may also inhibit lysis of apoptotic cells by limiting complement activation (Trouw LA et al 2007; Braunschweig A and Jozsi M. 2011). Complement facilitates the clearance of immune complexes (IC) from the circulation (Chevalier J and Kazatchkine MD 1989; Nielsen CH et al. 1997). Erythrocytes bear clusters of complement receptor 1 (CR1 or CD35), which serves as an immune adherence receptor for C3 and/or C4 fragments deposited on IC that are shuttled to liver and spleen, where IC are transferred and processed by tissue macrophages through an Fc receptor-mediated process. Complement proteins are always present in the blood and a small percentage spontaneously activate. Inappropriate activation leads to host cell damage, so on healthy human cells any complement activation or amplification is strictly regulated by surface-bound regulators that accelerate decay of the convertases (CR1, CD55), act as a cofactor for the factor I (CFI)-mediated degradation of C3b and C4b (CR1, CD46), or prevent the formation of MAC (CD59). Soluble regulators such as C4BP, CFH and FHL1 recognize self surface pattern-like glycosaminoglycans and further impair activation. Complement components interact with other biological systems. Upon microbial infection complement acts in cooperation with Toll-like receptors (TLRs) to amplify innate host defense. Anaphylatoxin C5a binds C5a receptor (C5aR) resulting in a synergistic enhancement of the TLR and C5aR-mediated proinflammatory cytokine response to infection. This interplay is negatively modulated by co-ligation of TLR and the second C5a receptor, C5L2, suggesting the existence of complex immunomodulatory interactions (Kohl J 2006; Hajishengallis G and Lambris JD 2010). In addition to C5aR and C5L2, complement receptor 3 (CR3) facilitates TLR2 or TLR4 signaling pathways by promoting a recruitment of their sorting adaptor TIRAP (MAL) to the receptor complex (van Bruggen R et al. 2007; Kagan JC and Medzhitov R 2006). Complement may activate platelets or facilitate biochemical and morphological changes in the endothelium potentiating coagulation and contributing to homeostasis in response to injury (Oikonomopoulou K et al. 2012). The interplay of complement and coagulation also involves cleavage of C3 and C5 convertases by coagulation proteases, generating biologically active anaphylatoxins (Amara U et al. 2010). Complement is believed to link the innate response to both humoral and cell-mediated immunity (Toapanta FR and Ross TM 2006; Mongini PK et al. 1997). The majority of published data is based on experiments using mouse as a model organism. Further characterization of the influence of complement on B or T cell activation is required for the human system, since differences between murine models and the human system are not yet fully determined. Complement is also involved in regulation of mobilization and homing of hematopoietic stem/progenitor cells (HSPCs) from bone marrow to the circulation and peripheral tissue in order to accommodate blood cell replenishment (Reca R et al. 2006). Thus, the complement syst

20. C3 convertases spontaneously dissociate: C3 convertases [plasma membrane] => C3(H2O) [extracellular region] + C2a [extracellular region] + 3 CFB(260-764) [extracellular region] + Cell surface:C4b:C2a [plasma membrane] + Properdin oligomer [extracellular region] + Cell surface:C4b [plasma membrane] + 3 C3b [extracellular region]
   Reactome R-HSA-981621, PMID 978134, PMID 6906228
   C3b:Bb is naturally labile with a half-life of ~90 s. unless bound to properdin on the cell surface (Medicus et al. 1976). C4bC2a is also unstable, lasting at best a few minutes (Kerr et al. 1980). Decay is associated with the release of the Bb or C2a fragments respectively into the fluid phase. The liberated C3b/C4b is able to re-bind Bb/C2a if Factor B/C2 are present.
21. C3(H2O):Factor Bb cleaves C3 to C3b and C3a: Complement factor 3 [extracellular region] => C3a [extracellular region] + C3b [extracellular region]
   catalyst: C3(H2O):Bb [extracellular region]
   Reactome R-HSA-183130, GO:0004252, EC 3.4.19.1, EC 3.4.21.1, EC 3.4.21.10, EC 3.4.21.102, EC 3.4.21.20, EC 3.4.21.21, PMID 3052276
   C3(H2O):Factor Bb is a C3 convertase, sometimes referred to as the initial C3 convertase (iC3). The Factor Bb component catalyzes the hydrolysis of C3 to produce C3b and C3a. This reaction is not known to be directly coupled to the association of C3b complexes with a cell surface. It is believed that a small proportion of C3b spontaneously associates with the cell surface, otherwise it is rapidly inactivated (Muller-Eberhard 1988).
22. Factor H binds host cell surface markers: CFH [extracellular region] + Host cell surface [plasma membrane] => CFH:Host cell surface [plasma membrane]
   Reactome R-HSA-1006169, PMID 16192651, PMID 762425
   Factor H (CFH) preferentially binds to host cells and surfaces that have negatively charged cell surface polyanions such as heparin and sialic acid commonly found on host cells (Kazatchkine et al. 1979, Meri and Pangburn 1990). This mediates protection of plasma-exposed host structures.
23. Factor H binds to C3b: CFH [extracellular region] + C3b [extracellular region] => CFH:C3b [extracellular region]
   Reactome R-HSA-976768, PMID 301546, PMID 1067618
   Factor H (CFH) regulates the alternative pathway C3 convertase C3bBb and its C3b component both in plasma and at host cell surfaces. FH binds to plasma C3b, making it unavailable, and acts as a cofactor for the factor I-mediated proteolytic inactivation of C3b to iC3b.
24. Vitronectin (VTN) binds to C5b:C6:C7: VTN [extracellular region] + C5b:C6:C7 [extracellular region] => VTN:C5b:C6:C7 [extracellular region]
   Reactome R-HSA-2530453, PMID 7542572, PMID 2466593, PMID 2465906
   Vitronectin interacts with C5b:C6:C7 complex preventing it from the binding with the cell membrane
25. Factor B binds to C3(H2O): C3(H2O) [extracellular region] + CFB(26-764) [extracellular region] => C3(H2O):CFB [extracellular region]
   Reactome R-HSA-173740, PMID 279011
   Thioester bond hydrolysis causes conformational rearrangements that give C3(H2O) the ability to bind Factor B (Schreiber et al. 1978). The spontaneous hydrolysis rate of C3 under physiological conditions and temperature is about l% per hour, thus the C3b-like properties of C3(H2O) provide a continuous low level initiation of the alternative pathway of complement activation (Pangburn and Muller-Eberhard 1983).
26. Factor D cleaves C3b-bound Factor B: Cell surface:C3b:CFB [plasma membrane] => Cell surface:C3b:Bb [plasma membrane] + CFB(26-259) [extracellular region]
   catalyst: Complement factor D [extracellular region]
   Reactome R-HSA-183122, GO:0004252, EC 3.4.19.1, EC 3.4.21.1, EC 3.4.21.10, EC 3.4.21.102, EC 3.4.21.20, EC 3.4.21.21, PMID 279011, PMID 3052276, PMID 458145
   Factor D, a constitutively active serine protease found in trace amounts in the blood, cleaves a specific Arg-Lys bond in the Factor B component of the cell surface-associated C3b:Factor B complex, yielding the alternate C3 convertase C3bBb on the surface and releasing an inactive polypeptide, Factor Ba (Lesavre and Muller-Eberhard 1978; Lesavre et al. 1979; Schreiber et al. 1978).
27. Activation of C1s: Antigen:IgG:C1Q:2x Activated C1R:2xC1S [plasma membrane] => Antigen:IgG:C1Q:2x Activated C1R:2x Activated C1S [plasma membrane]
   catalyst: Antigen:IgG:C1Q:2x Activated C1R:2xC1S [plasma membrane]
   Reactome R-HSA-173631, GO:0004252, EC 3.4.19.1, EC 3.4.21.1, EC 3.4.21.10, EC 3.4.21.102, EC 3.4.21.20, EC 3.4.21.21, PMID 814163
   In this irreversible reaction, the activated C1r subunit of the C1:antibody:antigen complex cleaves the C1s subunit of the complex, activating it in turn (Ziccardi and Cooper 1976). The resulting complex is a C4 activator.
28. Factor I cleaves iC3b: CR1:iC3b [plasma membrane] => C3c [extracellular region] + CR1 [plasma membrane] + C3dg [plasma membrane]
   catalyst: CFI [extracellular region]
   Reactome R-HSA-3266557, GO:0004252, EC 3.4.19.1, EC 3.4.21.1, EC 3.4.21.10, EC 3.4.21.102, EC 3.4.21.20, EC 3.4.21.21, PMID 2971659, PMID 6607952, PMID 21788512, PMID 11466369, PMID 1708808, PMID 7175439
   Factor I (CFI) cleaves iC3b into two molecules, C3c, which is released into solution, and C3dg, which remains attached to the membrane. This cleavage requires Complement receptor type 1 (CR1), which serves a cofactor for CFI (Medof et al. 1982). iC3b and C3dg can bind CR2 (CD21) to enhance B-cell immunity (Tuveson et al.1991, Sarrias et al. 2001).
29. C4b binding protein binds Protein S: C4b-binding protein [plasma membrane] + 11xCbxE-PROS1 [extracellular region] => C4 binding protein:protein S [plasma membrane]
   Reactome R-HSA-981665, PMID 6454142, PMID 15096498
   The beta subunit of C4b binding protein binds and inactivates Protein S, a vitamin K dependent anticoagulation factor. This may represent part of a mechanism for fine-tuning the process of phagocytosis (Kask et al. 2004).
30. C1-Inh binds Antigen: antibody: C1 complex activated C1r, C1s: Antigen:IgG:C1Q:2x Activated C1R:2x Activated C1S [plasma membrane] + 4 SERPING1 [extracellular region] => Antigen:IgG:C1Q:2xActivated C1R:2xActivated C1S [plasma membrane]
   Reactome R-HSA-8852266, PMID 761607, PMID 4178758, PMID 110880, PMID 4703226, PMID 6314572, PMID 11532278
   The plasma protease C1 inhibitor (C1Inh, SERPING1) can bind the activated C1r and C1s proteases in the activated C1 complex, rendering them proteolytically inactive (Sim et al. 1979a) and leading to the disassembly of the C1 complex, releasing inactive C1r:C1Inh and C1s:C1Inh complexes (Arlaud et al. 1979, Sim et al. 1979b, Ziccardi and Cooper 1979). C1Inh also inhibits and controls certain non-antibody-induced as well as spontaneous C1 activation. Thus C1Inh plays an important role in regulating nonspecific complement activation (Ziccardi et al. 1983). C1Inh is also a major physiological inhibitor of kallikrein (Ratnoff et al. 1969), coagulation factors XIa and XIIa (Forbes et al. 1970), and the enzymatically active fragments derived from factor XIIa (factor XIIf) (Schreiber et al. 1973).
31. Complement factor I binds to extracellular Factor H:C3b: CFH:C3b [extracellular region] + CFI [extracellular region] => CFI:CFH:C3b [extracellular region]
   Reactome R-HSA-976810, PMID 6219696
   Complement factor I (CFI) binds the factor H:C3b (CFH:C3b) complex.
32. Complement factor I complex formation: CFI(19-335) [extracellular region] + CFI(340-583) [extracellular region] => CFI [extracellular region]
   Reactome R-HSA-976801, PMID 301546, PMID 2956252
   Complement factor I (CFI) is a complex of one heavy and one light chain, both cleaved from the same precursor peptide. It inactivates complement subcomponents C3b, iC3b and C4b by proteolytic cleavage of the alpha chains of C4b and C3b in the presence of cofactors such as Factor H, C4b binding protein, Complement receptor 1 (CR1) or MCP (CD46).
33. Formation of Classical C3 convertase (C4b:C2a complex): C2a [extracellular region] + Cell surface:C4b [plasma membrane] => Cell surface:C4b:C2a [plasma membrane]
   Reactome R-HSA-166795, PMID 6019133
   C4b and C2a form a complex termed the classical pathway C3 convertase (Muller-Eberhard et al. 1967). C2a that fails to bind C4b is rapidly inactivated.
34. C3a receptor binds anaphylatoxin C3a: C3a [extracellular region] + C3AR1 [plasma membrane] => C3AR1:C3a [plasma membrane]
   Reactome R-HSA-444647, PMID 8702752, PMID 19477527, PMID 19601884
   The complement component 3a receptor (C3AR) binds C3a, a 77-amino acid anaphylatoxin generated after proteolytic cleavage of C3 and C5 in response to complement activation. C3a is involved in a variety of inflammatory responses including chemotaxis and activation of granulocytes, mast cells and macrophages (Peng et al. 200, Klos et al. 2009).
35. C5b:C6:C7 translocates to the plasma membrane: C5b:C6:C7 [extracellular region] => C5b:C6:C7 [plasma membrane]
   inhibitor: CLU:C5b:C6:C7, C8, C9 [extracellular region]
   Reactome R-HSA-173720, PMID 3052276, PMID 3518749
   C7 recruitment of C7 results in a weak association of C5b:C6:C7 with the target cell membrane, through a poorly characterized molecular mechanism (Muller -Eberhard et al. 1986). C5b and C6 remains loosely bound to C3b until C5b binds to C7 and induces it to undergo a hydrophilic-amphiphilic transition. Hydrophobic binding regions for phospholipid are thereby exposed, and the trimolecular complex is endowed with a metastable membrane binding site. Membranebound C5b-7 inflicts no harm on a cell but marks it for further assault.
36. Complement factor I inactivates C4BP-bound C4b: C4b-binding protein:Factor I [plasma membrane] => C4b-binding protein [plasma membrane] + 7 C4d [plasma membrane] + 7 C4c [extracellular region] + CFI [extracellular region]
   Reactome R-HSA-981637, PMID 1386357
   C4b-binding protein is a cofactor in Factor I mediated C4b proteolysis. C4b is cleaved, releasing C4c, leaving C4d bound to the cell surface.
37. Spontaneous hydrolysis of C3 thioester: Complement factor 3 [extracellular region] + H2O [extracellular region] => C3(H2O) [extracellular region]
   Reactome R-HSA-173739, PMID 6912277, PMID 6934510, PMID 6903192, PMID 6586103
   The thioester linkage between cysteine residue 1010 and glutamine residue 1013 in the alpha chain of Complement factor 3 (C3) can spontaneously hydrolyze, yielding so-called C3(H2O) (Tack et al. 1980; Pangburn and Muller-Eberhard 1980; Pangburn et al. 1981). Thioester bond hydrolysis causes conformational rearrangements that give C3(H2O) the ability to bind Factor B. The spontaneous hydrolysis rate of C3 under physiological conditions and temperature is about l% per hour, thus the C3b-like properties of C3(H2O) provide a continuous low level initiation of the alternative pathway of complement activation (Pangburn and Muller-Eberhard 1983). If not bound by Factor B, C3(H2O) binds Factor H and is inactivated by Factor I
38. C3b binds to cell surface: Cell surface [plasma membrane] + C3b [extracellular region] => Cell surface:C3b [plasma membrane]
   Reactome R-HSA-981539, PMID 268620, PMID 9914899
   Metastable C3b can bind a wide variety of proteins and carbohydrates expressed on biological surfaces (Coico and Sunshine, 2009; Kimball 2010). This is an essentially random event (Dodds and Law, 1998); binding may be to host or microorganism. However, certain surface sugars have greater C3b binding rates, perhaps explaining variations in microorganism suceptibility (Pangburn, M. in The Complement System, Ed. Rother et al. 1998).
39. CD55 (DAF) promotes C3bBb/C4bC2a dissociation: CD55:C3 convertase complexes [plasma membrane] => C2a [extracellular region] + CFB(260-764) [extracellular region] + CD55:C3b [plasma membrane] + CD55:C4b [plasma membrane]
   Reactome R-HSA-977619, PMID 6238120, PMID 8786315, PMID 17182573
   Decay accelerating factor (DAF, CD55) is a widely distributed membrane protein. It accelerates the dissociation of C3bBb and C4C2a, thereby inhibiting the amplification of complement. DAF can bind C3b and Bb but must bind both for efficient decay acceleration. The regulatory function of DAF is believed to be inhibition of activated C3 convertase enzymes rather than binding of inactive proenzymes (Harris et al. 2007).
40. C4b binding protein binds C4bC2a: 7 Cell surface:C4b:C2a [plasma membrane] + C4b-binding protein [plasma membrane] => C4 binding protein:C4bC2a [plasma membrane]
   Reactome R-HSA-981648, PMID 293746
   C4 binding protein accelerates the decay of C4bC2a in a dose-dependent fashion, without causing degradation of C4b, and is presumed to bind to the convertase to mediate this effect.
41. Factor H displaces Bb: Cell surface:CFH, CFHR3:C3bBb [plasma membrane] => Cell surface:FH,FHR3:C3b [plasma membrane] + CFB(260-764) [extracellular region]
   Reactome R-HSA-977605, PMID 1067618
   Factor H (CFH) greatly accelerates the displacement (decay) of Complement factor Bb from C3b.
42. Displacement of C2a/Bb by CR1: CR1:C3bBb, C4bC2a complexes [plasma membrane] => CFB(260-764) [extracellular region] + C2a [extracellular region] + CR1:C3b [plasma membrane] + CR1:C4b [plasma membrane]
   Reactome R-HSA-977629, PMID 293688, PMID 11694537, PMID 10531307
   Complement Receptor 1 (CR1) displaces the activated enzyme components Bb and C2a from the conventional and alternative C3 convertases C4bC2a and C3bBb, respectivley.
43. CR2:C3d,C3dg,iC3b binds CD19:CD81: CD19:CD81 [plasma membrane] + CR2:C3d,C3dg,iC3b [plasma membrane] => CR2:C3d,C3dg,iC3b:CD19:CD81 [plasma membrane]
   Reactome R-HSA-8853252, PMID 7690834
   Complement receptor CR2 (CD21), having bound to C3d, Cdg or 1C3b, forms the B cell co-receptor complex with CD19 and CD81 (Matsumoto et al. 1993).
44. Factor I inactivates MCP/CR1-bound C4b/C3b: CFI:CD46, CR1:C4b, C3b complexes [plasma membrane] => 2 CD46, CR1 [plasma membrane] + 2 C4c, C3f [extracellular region] + 2 C4d, iC3b [plasma membrane] + CFI [extracellular region]
   catalyst: CFI:CD46, CR1:C4b, C3b complexes [plasma membrane]
   Reactome R-HSA-977615, GO:0004252, EC 3.4.19.1, EC 3.4.21.1, EC 3.4.21.10, EC 3.4.21.102, EC 3.4.21.20, EC 3.4.21.21, PMID 6214588, PMID 1386357, PMID 7391570, PMID 702059, PMID 3295051
   Factor I (CFI) cleaves the truncated alpha (a') chain of C4b between Arg-1336 and Asn-1337 and then again between Arg-956 and Thr-957, producing a 16 kDa fragment known as alpha4, derived from the C terminus of the a' chain, followed by a 27 kDa alpha3 fragment. The remaining alpha 2 (C4d) fragment stays covalently bound to the cell membrane while the complex of disulfide-linked alpha3, alpha4, beta chain and gamma chain are released (C4c) into the fluid phase (Fujita et al. 1978).
45. Clusterin binds C5b-C7, C8, C9: CLU [extracellular region] + C5b:C6:C7, C8, C9 [extracellular region] => CLU:C5b:C6:C7, C8, C9 [extracellular region]
   Reactome R-HSA-8852580, PMID 8345200, PMID 2780565, PMID 2601725, PMID 2489042, PMID 1660393
   Clusterin is a dimer of two fragments of the same translation product, which are disulfide bonded by five cysteines on each peptide (Tobe et al. 1991). It is able to modulate the terminal complement cascade in vitro and prevent cellular lysis by the membrane attack complex (MAC), C5b-9. Clusterin forms complexes with C5b:C6:C7, or C5b:C6:C7:C8 or C5b:C6:C7:C8:C9, as the proteins assemble into the amphiphilic MAC. Clusterin binding renders the complexes soluble and lytically inactive (Jenne and Tschopp 1989, Choi et al. 1989, Murphy et al. 1989, Tschopp et al. 1993).
46. Thrombin, ELANE cleave C5: C5 [extracellular region] => C5aT [extracellular region] + C5bT [extracellular region]
   catalyst: Activated thrombin, (ELANE) [extracellular region]
   Reactome R-HSA-8852716, GO:0004252, EC 3.4.19.1, EC 3.4.21.1, EC 3.4.21.10, EC 3.4.21.102, EC 3.4.21.20, EC 3.4.21.21, PMID 22802338, PMID 20870944, PMID 10776801, PMID 26489954
   Thrombin, coagulation factors XIa, Xa, IXa and plasmin (Amara et al. 2010) can cleave C3 and C5 to generate C3a and C5a. Neutrophil elastase (ELANE) can cleave C5 generating an active C5a-like fragment (Vogt 2000). Under normal conditions, thrombin cleavage of C5 may not be a physiologically significant reaction (Bagic et al. 2015) but the combined action of thrombin and convertases appears to enhance the efficiency of the lytic pathway (Krisinger et al. 2012). Clotting-induced production of thrombin leads to cleavage of C5 at the atypical site R947 in the CUB domain. C5a can be released from the atypical C5a fragment (termed C5aT) by conventional C5 convertases; the truncated C5b fragment, termed C5bT, can form a C5bT-9 membrane attack complex that has significantly increased lytic activi
47. CD55 (DAF) binds C3bBb, C4bC2a: 2 CD55 [plasma membrane] + C4bC2a, C3bBb [plasma membrane] => CD55:C3 convertase complexes [plasma membrane]
   Reactome R-HSA-981535, PMID 2420889, PMID 17182573, PMID 11694537
   Decay-accelerating-factor (DAF, CD55) is a membrane- bound complement regulatory protein that inhibits autologous complement cascade activation. It is expressed on all cells that are in close contact with serum complement proteins, but also on cells outside the vascular space and on tumour cells. DAF binds to C3bBb and C4bC2a on cell surfaces, accelerating their dissociation and thereby inhibiting the amplification of complement. DAF can bind C3b and Bb, and must bind both for efficient decay acceleration. Although it can bind the inactive proenzymes C3b and C4b, the regulatory function of DAF is believed to be inhibition of activated C3 convertase enzymes (Harris et al. 2007).
48. Antigen:IgG:C1Q:2xActivated C1R:SERPING1:2xActivated C1S:SERPING1 dissociates: Antigen:IgG:C1Q:2xActivated C1R:SERPING1:2xActivated C1S:SERPING1 [extracellular region] => C1Q [extracellular region] + 2 Activated C1S:SERPING1 [extracellular region] + Antigen:IgG [plasma membrane] + 2 Activated C1R:SERPING1 [extracellular region]
   Reactome R-HSA-8852481, PMID 760802, PMID 110880, PMID 6314572, PMID 475762
   Binding of the plasma protease C1 inhibitor (C1Inh, SERPING1) to the C1s and C1r subunits of the C1 complex leads to C1 disassembly, releasing inactive C1r:C1Inh and C1s:C1Inh complexes (Arlaud et al. 1979, Sim et al. 1979, Ziccardi and Cooper 1979). Thus C1Inh plays an important role in regulating nonspecific complement activation (Ziccardi et al. 1983).
49. Factor I inactivates plasma Factor H-bound C3b: CFI:CFH:C3b [extracellular region] => C3f [extracellular region] + CFH [extracellular region] + iC3b [extracellular region] + CFI [extracellular region]
   catalyst: CFI:CFH:C3b [extracellular region]
   Reactome R-HSA-976743, GO:0004252, EC 3.4.19.1, EC 3.4.21.1, EC 3.4.21.10, EC 3.4.21.102, EC 3.4.21.20, EC 3.4.21.21, PMID 6219696
   Complement factor I (CFI) cleaves the alpha chain of C3b at two positions, generating inactivated C3b (iC3b) and a small fragment C3f, which is released. The majority of the alpha chain is retained as two fragments which are tethered by disulphide bonds. iC3b is proteolytically inactive.